(R)-pantothenate biosynthesis in Bacteroides fragilis (strain YCH46)

Class: Cofactor biosynthesis

Sub-pathway: (R)-pantoate from 3-methyl-2-oxobutanoate
Step 1 of 2: 3-methyl-2-oxobutanoate hydroxymethyltransferase, gene panB (BF2163), UniProt Q64UB9, EC 2.1.2.11
  (6R)-5,10-methylene-5,6,7,8-tetrahydrofolate + 3-methyl-2-oxobutanoate + H2O = 2-dehydropantoate + (6S)-5,6,7,8-tetrahydrofolate [RHEA:11824]
  Cofactors: Mg(2+)
  Location: Cytoplasm
  Evidence for the pathway: by sequence model

Sub-pathway: beta-alanine from L-aspartate
Step 1 of 1: Aspartate 1-decarboxylase, gene panD (BF1004), UniProt Q64XM2, EC 4.1.1.11
  L-aspartate + H(+) = beta-alanine + CO2 [RHEA:19497]
  Cofactors: pyruvate
  Location: Cytoplasm
  Function: Catalyzes the pyruvoyl-dependent decarboxylation of aspartate to produce beta-alanine.
  Evidence for the pathway: by sequence model

Sub-pathway: (R)-pantothenate from (R)-pantoate and beta-alanine
Step 1 of 1: Pantothenate synthetase, gene panC (BF1003), UniProt Q64XM3, EC 6.3.2.1
  (R)-pantoate + beta-alanine + ATP = (R)-pantothenate + AMP + diphosphate + H(+) [RHEA:10912]
  Location: Cytoplasm
  Function: Catalyzes the condensation of pantoate with beta-alanine in an ATP-dependent reaction via a pantoyl-adenylate intermediate.
  Evidence for the pathway: by sequence model
